Pathway figure: Schematic presentation of the regulatory levels known to contribute to gene expression within the protocatechuate branch of the Beta-ketoadipate pathway of A
Paper: Multiple-Level Regulation of Genes for Protocatechuate Degradation in Acinetobacter baylyi Includes Cross-Regulation . Simone Yasmin Siehler, et al. Appl Environ Microbiol. 2007 Jan;73(1):232-242. PMC1797139, F8
Text mining of the figure suggests these Homo sapiens genes: FLVCR1

Caption: Schematic presentation of the regulatory levels known to contribute to gene expression within the protocatechuate branch of the β-ketoadipate pathway of A. baylyi (the pobS gene located between pobR and the qui genes were not included in the scheme). The thick horizontal arrows represent promoters; thus, the double arrows stand for two divergent promoters. The vertical lines demonstrate regulatory mechanisms affecting positively (bottom) or negatively (top) the respective promoter. POB, p-hydroxybenzoate; PCA, protocatechuate.
